MNXR134589: chloride:oxygen oxidoreductase

Reaction: chlorite = O2
Not balanced or not checked.
Compounds:
- chlorite (MNXM1108022; chebi:17441), ClO2, charge -1, SMILES [O-][Cl+][O-]
- O2 (MNXM735438; chebi:15379), O2, charge 0, SMILES O=O
EC numbers: 1.13.11.49 (chlorite O2-lyase)

The same reaction in each source database:
- ModelSEED rxn03987 (chloride:oxygen oxidoreductase): O2 + H+ = Chlorite
